The Sea Anemone Peptide Toxin Class 4 (SHTX) Family (TC 8.B.15)

Transporter Classification Database family. Class 8: Accessory Factors Involved in Transport; subclass 8.B: Ribosomally synthesized protein/peptide toxins/agonists that target channels and carriers.

Peptides have been isolated from several species of sea anemones and shown to block currents through various potassium ion channels, particularly in excitable cells. The toxins can be grouped into four structural classes: type 1 with 35-37 amino acid residues and three disulphide bridges; type 2 with 58-59 residues and three disulphide bridges; type 3 with 41-42 residues and three disulphide bridges; and type 4 with 28 residues and two disulphide bridges (Castañeda & Harvey, 2009). Examples from the first class are BgK from Bunodosoma granulifera, ShK from Stichodactyla helianthus and AsKS (or kaliseptine) from Anemonia sulcata (now A. viridis). These interfere with binding of radiolabelled dendrotoxin to synaptosomal membranes and block currents through channels with various Kv1 subunits and also intermediate conductance K(Ca) channels. Toxins in the second class are homologous to Kunitz-type inhibitors of serine proteases; these toxins include kalicludines (AsKC 1-3) from A. sulcata and SHTXIII from S. haddoni; they block Kv1.2 channels. The third structural group (8.B.11) includes proteins from A. sulcata and Anthropleura elegantissima. Their pharmacological specificities differs: BDS-I and -II toxins block currents involving Kv3 subunits while APETx1 blocks ERG channels. The fourth group comprises the SHTX I and II toxins from S. haddoni. Their channel blocking specificity is not yet known, but they displace dendrotoxin binding from synaptosomal membranes (Castañeda & Harvey, 2009).